Enzyme: drimenol monooxygenase
EC 1.14.14.72
Class: Oxidoreductases > Acting on paired donors, with incorporation or reduction of molecular oxygen > With reduced flavin or flavoprotein as one donor, and incorporation of one atom of oxygen into the other donor
Systematic name: drimenol,[reduced NADPH---hemoprotein reductase]:oxygen oxidoreductase (drimendiol-forming)
Also called: PhDOX1

## Reaction
  drimenol + [reduced NADPH---hemoprotein reductase] + O2 = drimendiol + [oxidized NADPH---hemoprotein reductase] + H2O

## Reactions in KEGG
  (-)-Drimenol + [Reduced NADPH---hemoprotein reductase] + Oxygen <=> Drimendiol + [Oxidized NADPH---hemoprotein reductase] + H2O (R12010)

## Substrates
  drimenol; [reduced NADPH---hemoprotein reductase]; O2

## Products
  drimendiol; [oxidized NADPH---hemoprotein reductase]; H2O

## Comment
  A cytochrome P-450 (heme-thiolate) protein isolated from the plant Persicaria hydropiper (water pepper).

## Orthologs
  drimenol monooxygenase (DOX1, K22691)

## History
  EC 1.14.14.72 created 2018

## References
  Henquet MGL et al. Identification of a drimenol synthase and drimenol oxidase from Persicaria hydropiper, involved in the biosynthesis of insect deterrent drimanes. Plant J 90:1052-1063 (2017) PMID:28258968
